Curated chemical-gene interactions, Comparative Toxicogenomics Database
Organism: Homo sapiens

The compound results in increased expression of mRNA:
- CYP11A1, CYP11B2, CYP19A1, HMGCR, HSD17B1, HSD17B4, HSD3B2, STAR (PMID 17447562)

The compound analog results in decreased activity of protein:
- CYP1A2 (PMID 15659567)

The compound results in decreased expression of mRNA:
- CYP21A2 (PMID 17447562)

Interactions in context:
- the compound analog inhibits the reaction [Tetradecanoylphorbol Acetate results in increased expression of and results in increased secretion of CCL2 protein] (PMID 30696844)
- the compound analog inhibits the reaction [Tetradecanoylphorbol Acetate results in increased expression of and results in increased secretion of CXCL8 protein] (PMID 30696844)
- the compound analog inhibits the reaction [Tetradecanoylphorbol Acetate results in increased expression of CXCL8 mRNA] (PMID 30696844)
- the compound analog inhibits the reaction [Tetradecanoylphorbol Acetate results in increased expression of FOS protein] (PMID 30696844)
- the compound analog inhibits the reaction [Tetradecanoylphorbol Acetate results in increased expression of and results in increased secretion of IL6 protein] (PMID 30696844)
- the compound analog inhibits the reaction [Tetradecanoylphorbol Acetate results in increased expression of IL6 mRNA] (PMID 30696844)
- the compound analog inhibits the reaction [Tetradecanoylphorbol Acetate results in increased expression of JUN protein] (PMID 30696844)
- the compound analog inhibits the reaction [Tetradecanoylphorbol Acetate results in increased phosphorylation of MAPK1 protein] (PMID 30696844)
- the compound analog inhibits the reaction [Tetradecanoylphorbol Acetate results in increased phosphorylation of MAPK3 protein] (PMID 30696844)
- the compound analog inhibits the reaction [Tetradecanoylphorbol Acetate results in increased expression of MMP9 mRNA] (PMID 30696844)
- the compound analog inhibits the reaction [Tetradecanoylphorbol Acetate results in increased phosphorylation of RPS6KB1 protein] (PMID 30696844)

Effects on cell and tissue processes:
- the compound analog inhibits the reaction [Tetradecanoylphorbol Acetate results in increased activation of protein kinase B activity], in A549 Cells (PMID 30696844)
- the compound analog inhibits the reaction [Tetradecanoylphorbol Acetate results in increased positive regulation of DNA-binding transcription factor activity], in A549 Cells (PMID 30696844)

Compound: Benzofurans (MeSH D001572)
